4-naphthalene-1-yl-3a,4,5,9b-tetrahydro-3-H-cyclopenta(c)quinoline-8-sulfonic acid amide
Mus musculus, Comparative Toxicogenomics Database, MeSH C523471

Interactions in context:
- 4-naphthalene-1-yl-3a,4,5,9b-tetrahydro-3-H-cyclopenta(c)quinoline-8-sulfonic acid amide inhibits the reaction [lipopolysaccharide, E coli O55-B5 results in increased expression of ITGAM mRNA] (PMID 28867753)
- methyllycaconitine inhibits the reaction [4-naphthalene-1-yl-3a,4,5,9b-tetrahydro-3-H-cyclopenta(c)quinoline-8-sulfonic acid amide inhibits the reaction [lipopolysaccharide, E coli O55-B5 results in increased expression of ITGAM mRNA]] (PMID 28867753)
- 4-naphthalene-1-yl-3a,4,5,9b-tetrahydro-3-H-cyclopenta(c)quinoline-8-sulfonic acid amide inhibits the reaction [lipopolysaccharide, E coli O55-B5 results in increased expression of NFKBIA mRNA] (PMID 28867753)
- methyllycaconitine inhibits the reaction [4-naphthalene-1-yl-3a,4,5,9b-tetrahydro-3-H-cyclopenta(c)quinoline-8-sulfonic acid amide inhibits the reaction [lipopolysaccharide, E coli O55-B5 results in increased expression of NFKBIA mRNA]] (PMID 28867753)

Effects on cell and tissue processes:
- 4-naphthalene-1-yl-3a,4,5,9b-tetrahydro-3-H-cyclopenta(c)quinoline-8-sulfonic acid amide inhibits the reaction [lipopolysaccharide, E coli O55-B5 results in increased positive regulation of microglial cell activation], in Hippocampus (PMID 28867753)
